PAO (PW064539)

Organism: Arabidopsis thaliana
Category: Metabolic

Compounds and other labels in the diagram:
Agmatine; L-Arginine; Ornithine